# Nucleoplasm (part 1 of 2)
Organism: Homo sapiens
Source: HPA subcellular, location

Members (6143):
A1CF, AAAS, AAMDC, AASS, AATF, ABCA13, ABCA3, ABCA5, ABCA6, ABCA8, ABCB11, ABCB4, ABCB6, ABCB8, ABCC5, ABCC6, ABCC9, ABCG2, ABHD12B, ABHD14B, ABHD15, ABHD16B, ABHD2, ABHD3, ABHD4, ABHD5, ABHD6, ABHD8, ABI2, ABITRAM, ABL1, ABLIM2, ABLIM3, ABR, ABRACL, ABTB2, ABTB3, ACADS, ACADVL, ACAP3, ACAT2, ACBD4, ACBD6, ACIN1, ACKR2, ACLY, ACOD1, ACOT12, ACOT7, ACOT9
ACP1, ACRBP, ACSF2, ACSL5, ACTL10, ACTL6A, ACTR8, ACTRT3, ACYP1, ACYP2, ADAMTS13, ADAMTS17, ADAMTS5, ADAR, ADARB1, ADAT1, ADAT2, ADAT3, ADCK1, ADCY3, ADCY4, ADCY8, ADD1, ADD2, ADGRD1, ADGRG5, ADH1A, ADH1B, ADH1C, ADH4, ADI1, ADIRF, ADISSP, ADK, ADNP, ADPRH, ADPRM, ADPRS, ADRA1A, ADRM1, AEBP1, AEBP2, AEN, AFDN, AFF1, AFF3, AFF4, AFG2B, AGAP2, AGL
AGO3, AGTPBP1, AHCTF1, AHCYL2, AHDC1, AHR, AHRR, AIM2, AIRIM, AJUBA, AK9, AKAP8, AKIP1, AKIRIN1, AKIRIN2, AKNA, AKR1A1, AKR1B1, AKR1C2, AKR1C3, AKR1C4, AKR1D1, AKR1E2, AKT1, AKT2, AKT3, ALAS1, ALDH1A3, ALDH3A1, ALDH8A1, ALDOC, ALG14, ALG8, ALKBH1, ALKBH2, ALKBH3, ALKBH5, ALKBH6, ALKBH8, ALMS1, ALOX5, ALPK3, ALX1, ALX4, ALYREF, AMBN, AMD1, AMDHD1, AMER3, AMHR2
AMMECR1, AMMECR1L, AMOT, AMT, AMZ2, ANAPC10, ANAPC11, ANAPC15, ANAPC2, ANAPC5, ANAPC7, ANGEL1, ANGEL2, ANGPTL4, ANGPTL8, ANKAR, ANKDD1A, ANKFN1, ANKLE1, ANKMY1, ANKMY2, ANKRA2, ANKRD1, ANKRD10, ANKRD11, ANKRD12, ANKRD13D, ANKRD17, ANKRD20A1, ANKRD22, ANKRD23, ANKRD29, ANKRD30B, ANKRD31, ANKRD34B, ANKRD35, ANKRD36, ANKRD36B, ANKRD36C, ANKRD37, ANKRD39, ANKRD42, ANKRD49, ANKRD50, ANKRD52, ANKRD54, ANKRD55, ANKRD61, ANKRD62, ANKRD65
ANKRD7, ANKS1A, ANKS1B, ANKS3, ANKS4B, ANKZF1, ANLN, ANO1, ANO2, ANP32A, ANP32B, ANP32D, ANP32E, ANXA1, ANXA10, ANXA11, ANXA13, ANXA2R, AP2A2, AP3B1, AP3B2, AP5B1, AP5S1, AP5Z1, APAF1, APEX1, APEX2, APIP, APLF, APLP1, APOBEC2, APOBEC3A, APOBEC3B, APOBEC3F, APOBEC3G, APOBEC3H, APOC3, APOL6, APOLD1, APPBP2, APRT, APTX, AQP7, AQP7B, AQR, ARAP1, ARB2A, ARFGEF1, ARFIP1, ARFIP2
ARGLU1, ARHGAP10, ARHGAP22, ARHGAP23, ARHGAP25, ARHGAP27, ARHGAP28, ARHGAP29, ARHGAP32, ARHGAP36, ARHGAP39, ARHGAP40, ARHGEF10, ARHGEF11, ARHGEF12, ARHGEF26, ARHGEF33, ARHGEF38, ARHGEF5, ARID1A, ARID1B, ARID2, ARID3A, ARID3B, ARID4A, ARID4B, ARID5A, ARID5B, ARIH1, ARIH2, ARK2C, ARK2N, ARL14EP, ARL17A, ARL2, ARL2BP, ARL3, ARL4A, ARL6, ARL6IP4, ARMC5, ARMC8, ARMCX1, ARMCX2, ARMCX3, ARMCX4, ARMCX6, ARMT1, ARNT, ARNT2
ARPC2, ARPC3, ARRB1, ARRB2, ARRDC2, ARSK, ASAP3, ASB1, ASB13, ASB2, ASB7, ASCC1, ASCC2, ASCL1, ASF1A, ASF1B, ASH1L, ASH2L, ASIC3, ASPDH, ASPN, ASPSCR1, ASRGL1, ASS1, ASTN2, ASXL1, ASXL2, ASZ1, ATAD2, ATAD2B, ATAD5, ATE1, ATF1, ATF2, ATF3, ATF4, ATF5, ATF6B, ATF7, ATF7IP, ATG10, ATG12, ATG13, ATG16L2, ATG2A, ATG4B, ATG4C, ATG4D, ATG7, ATM
ATN1, ATOH1, ATOH7, ATOH8, ATOSA, ATOSB, ATOX1, ATP10D, ATP13A5, ATP2A2, ATP6V1A, ATP6V1B1, ATP6V1C1, ATP6V1D, ATP6V1G1, ATP8A2, ATP8B1, ATP8B4, ATPSCKMT, ATR, ATRIP, ATRNL1, ATXN1, ATXN1L, ATXN3, ATXN7, ATXN7L1, ATXN7L3B, AUP1, AURKA, AURKAIP1, AURKB, AUTS2, AVPI1, AXIN2, AZGP1, B4GALNT4, B9D1, BAALC, BABAM1, BACC1, BACH1, BACH2, BAG1, BAG3, BAG6, BAHD1, BANF1, BANK1, BANP
BAP1, BARD1, BARX1, BARX2, BATF, BATF3, BAZ1B, BAZ2B, BBOF1, BBS9, BBX, BCAT2, BCCIP, BCDIN3D, BCKDHB, BCL10, BCL11A, BCL11B, BCL2L2, BCL3, BCL6, BCL6B, BCL7A, BCL7B, BCL7C, BCL9, BCL9L, BCLAF3, BCOR, BCORL1, BCR, BDH1, BDP1, BEAN1, BEGAIN, BEND3, BEND4, BEND6, BEND7, BET1L, BEX4, BHLHA15, BHLHE22, BHLHE41, BICDL1, BICRA, BICRAL, BIRC2, BIRC3, BIRC7
BIVM, BLK, BLM, BLMH, BLTP1, BLTP3A, BLTP3B, BLVRB, BLZF1, BMAL1, BMAL2, BMERB1, BMI1, BMP7, BMPR2, BMS1, BMX, BNC1, BOC, BOD1L1, BOLA2, BOP1, BORA, BPGM, BPNT2, BPTF, BRAT1, BRCA1, BRCA2, BRCC3, BRD10, BRD2, BRD3, BRD3OS, BRD4, BRD7, BRD8, BRD9, BRF1, BRI3BP, BRICD5, BRIP1, BRME1, BRMS1L, BROX, BRPF3, BRSK1, BRWD1, BRWD3, BSPRY
BTAF1, BTBD1, BTBD10, BTBD18, BTBD6, BTBD8, BTBD9, BTF3L4, BTG1, BTG2, BTN3A3, BTRC, BUB1, BUB3, BUD13, BUD23, BUD31, BYSL, C10orf62, C10orf90, C11orf21, C11orf24, C11orf54, C11orf68, C11orf71, C11orf96, C12orf60, C14orf93, C15orf40, C16orf46, C16orf87, C17orf100, C17orf107, C17orf50, C18orf32, C19orf44, C19orf47, C19orf53, C19orf67, C19orf73, C1D, C1QTNF1, C1QTNF6, C1R, C1S, C1orf162, C1orf174, C1orf21, C1orf216, C1orf226
C1orf52, C1orf94, C20orf173, C21orf58, C22orf23, C2CD2, C2CD3, C2CD4A, C2orf42, C2orf49, C2orf66, C2orf68, C2orf72, C2orf78, C2orf81, C3orf38, C5orf24, C6orf163, C7orf25, C8orf33, C8orf34, C8orf48, C8orf74, C8orf76, C8orf82, C9orf152, C9orf153, C9orf40, C9orf78, C9orf85, CA13, CABCOCO1, CABIN1, CABLES1, CABYR, CACFD1, CACHD1, CACNA1C, CACNA1G, CACNA1H, CACNA2D3, CACTIN, CACUL1, CACYBP, CADM4, CADPS2, CALHM2, CALML4, CAMK1D, CAMK1G
CAMK2N2, CAMK4, CAMKMT, CAMKV, CAMLG, CAMTA2, CAND1, CAP2, CAPG, CAPN12, CAPN13, CAPN15, CAPN5, CAPN8, CAPNS1, CAPRIN2, CAPS2, CAPSL, CAPZB, CARD8, CARM1, CARS2, CASD1, CASK, CASKIN1, CASP1, CASP14, CASP2, CASP3, CASP6, CASP7, CASQ1, CASZ1, CAVIN4, CBARP, CBFA2T3, CBFB, CBLB, CBLC, CBLN3, CBR1, CBR3, CBX1, CBX2, CBX3, CBX4, CBX5, CBX6, CBX7, CBX8
CBY1, CBY3, CC2D1B, CCAR1, CCAR2, CCDC102A, CCDC106, CCDC107, CCDC110, CCDC112, CCDC117, CCDC12, CCDC122, CCDC125, CCDC127, CCDC13, CCDC137, CCDC138, CCDC141, CCDC148, CCDC150, CCDC152, CCDC159, CCDC169, CCDC171, CCDC174, CCDC175, CCDC18, CCDC183, CCDC188, CCDC198, CCDC25, CCDC27, CCDC28A, CCDC3, CCDC39, CCDC51, CCDC59, CCDC61, CCDC62, CCDC63, CCDC74A, CCDC74B, CCDC8, CCDC82, CCDC83, CCDC86, CCDC87, CCDC88A, CCDC88B
CCDC89, CCDC91, CCDC92, CCDC97, CCDC9B, CCIN, CCKAR, CCM2L, CCNA1, CCNA2, CCNB3, CCNC, CCND1, CCND2, CCND3, CCNDBP1, CCNE1, CCNF, CCNG1, CCNG2, CCNH, CCNI, CCNI2, CCNK, CCNL1, CCNL2, CCNQ, CCNT1, CCNT2, CCNY, CCSER2, CCT4, CCT8, CD163L1, CD180, CD2, CD226, CD274, CD34, CD70, CD72, CD79B, CD83, CDA, CDADC1, CDC123, CDC14A, CDC14B, CDC20, CDC25A
CDC26, CDC27, CDC34, CDC40, CDC42EP1, CDC42EP5, CDC45, CDC5L, CDC6, CDC7, CDC73, CDCA2, CDCA4, CDCA5, CDCA7, CDCA7L, CDCA8, CDCP1, CDH10, CDH17, CDH5, CDIN1, CDIP1, CDIPT, CDK1, CDK12, CDK14, CDK15, CDK17, CDK19, CDK2, CDK20, CDK2AP1, CDK2AP2, CDK4, CDK5, CDK5R1, CDK5RAP1, CDK6, CDK7, CDK8, CDK9, CDKL1, CDKL2, CDKL3, CDKL5, CDKN1A, CDKN1B, CDKN1C, CDKN2A
CDKN2AIP, CDKN2B, CDKN2C, CDKN2D, CDO1, CDPF1, CDR2, CDT1, CDX2, CDX4, CEACAM19, CEBPA, CEBPB, CEBPD, CEBPE, CEBPG, CEBPZ, CEBPZOS, CECR2, CEFIP, CELF1, CELF2, CELF3, CELF4, CELSR1, CEMP1, CENATAC, CENPA, CENPB, CENPC, CENPF, CENPH, CENPI, CENPN, CENPO, CENPP, CENPQ, CENPT, CENPU, CENPV, CENPW, CEP112, CEP152, CEP162, CEP164, CEP19, CEP20, CEP350, CEP63, CEP68
CEP70, CEP76, CEP83, CERCAM, CERKL, CERS3, CERS4, CERT1, CETN1, CETN2, CFAP20, CFAP298, CFAP337, CFAP36, CFAP43, CFAP45, CFAP53, CFAP61, CFAP68, CFAP73, CFDP1, CFL2, CFLAR, CGAS, CGGBP1, CGRRF1, CHAF1A, CHAF1B, CHAMP1, CHCHD1, CHCT1, CHD1, CHD1L, CHD2, CHD3, CHD4, CHD5, CHD6, CHD7, CHD8, CHD9, CHEK1, CHEK2, CHID1, CHLSN, CHM, CHML, CHMP1A, CHMP1B, CHMP2A
CHMP7, CHN2, CHP2, CHPF2, CHRAC1, CHRM4, CHRNA2, CHST2, CHST7, CHTF18, CHUK, CIAO1, CIAO2A, CIAO2B, CIAPIN1, CIART, CIB1, CIB2, CIC, CIITA, CIMIP6, CIPC, CIRBP, CITED1, CITED2, CIZ1, CKS1B, CKS2, CLASRP, CLBA1, CLCA2, CLCA4, CLDN2, CLDND1, CLDND2, CLEC16A, CLIC2, CLINT1, CLK1, CLK2, CLK3, CLNS1A, CLOCK, CLP1, CLPX, CLSPN, CLUAP1, CLXN, CMIP, CMKLR2
CMPK1, CMPK2, CMSS1, CMTM1, CMTM3, CMTM8, CMTR1, CNBP, CNDP2, CNGA1, CNGA4, CNOT10, CNOT11, CNOT2, CNTD1, CNTLN, CNTNAP1, CNTNAP5, COA4, COA6, COA7, COG3, COG5, COIL, COL28A1, COL2A1, COL9A3, COLGALT2, COMMD1, COMMD10, COMMD5, COMMD8, COMMD9, COPA, COPG1, COPRS, COPS3, COPS5, COPS6, COPS7A, COPS7B, COPS8, COPS9, COQ3, COQ7, COX15, COX6B2, CPA3, CPA4, CPA5
CPEB1, CPEB3, CPEB4, CPED1, CPLANE2, CPNE1, CPNE2, CPNE3, CPNE4, CPSF1, CPSF2, CPSF4, CPSF6, CPSF7, CPT2, CRABP2, CRACD, CRADD, CRAMP1, CRCP, CREB1, CREB3L1, CREB3L2, CREB3L4, CREB5, CREBBP, CREBL2, CREBRF, CREBZF, CREM, CRIP2, CRIPT, CRK, CRKL, CRP, CRPPA, CRTC1, CRTC2, CRTC3, CRX, CRY1, CRYAA, CRYBB2, CRYBG1, CRYBG2, CRYL1, CRYZL1, CSDC2, CSE1L, CSNK1D
CSNK1E, CSNK2A1, CSNK2A3, CSNK2B, CSPP1, CSRNP1, CSRNP3, CSRP3, CSTA, CSTF1, CSTF2, CSTF2T, CSTF3, CT45A1, CT45A10, CT45A2, CT45A3, CT45A5, CT45A6, CT45A7, CT45A8, CT45A9, CTAG2, CTBP1, CTBP2, CTC1, CTCF, CTCFL, CTDP1, CTDSP1, CTDSP2, CTDSPL, CTDSPL2, CTHRC1, CTNNBIP1, CTNNBL1, CTNND2, CTR9, CTSV, CTXN1, CUEDC2, CUL1, CUL2, CUL4A, CUL4B, CUTC, CUX1, CWC27, CWF19L1, CXADR
CXCR2, CXXC1, CXXC4, CXXC5, CXorf58, CYB5R2, CYB5RL, CYLD, CYP20A1, CYP2B6, CYP2U1, CYRIA, CYRIB, CYTH3, CYTIP, CYYR1, DAAM2, DACH1, DACH2, DACT1, DACT3, DAG1, DAGLB, DALRD3, DAP, DAP3, DAPK3, DAPL1, DARS2, DAXX, DAZAP1, DBF4, DBF4B, DBNDD2, DBR1, DBX2, DCAF1, DCAF11, DCAF13, DCAF17, DCAF4, DCAF6, DCAF7, DCAF8, DCAKD, DCANP1, DCK, DCLK1, DCLRE1A, DCLRE1B
DCLRE1C, DCP2, DCPS, DCTD, DCTN4, DCTN5, DCTPP1, DCUN1D1, DCUN1D3, DCUN1D4, DCUN1D5, DDA1, DDB1, DDB2, DDI2, DDIT3, DDIT4L, DDN, DDR1, DDX1, DDX11, DDX19A, DDX19B, DDX20, DDX21, DDX23, DDX25, DDX4, DDX41, DDX5, DDX51, DDX52, DDX53, DDX54, DDX55, DDX59, DEAF1, DEDD, DEDD2, DEF6, DEF8, DEGS2, DEK, DELE1, DENND1C, DENND2B, DENND2C, DENND2D, DENND4A, DENND4B
DEPDC1, DEPDC1B, DEPDC7, DEPTOR, DERA, DERPC, DET1, DFFB, DGCR8, DGKA, DGKB, DGKE, DHDH, DHODH, DHPS, DHRS1, DHRS12, DHRS2, DHRS7, DHX16, DHX34, DHX35, DHX36, DHX38, DHX40, DHX58, DHX8, DHX9, DIDO1, DIMT1, DIO2, DIP2A, DIP2C, DIPK1A, DIPK1B, DIRAS1, DIS3, DISP2, DISP3, DKC1, DLD, DLG3, DLGAP4, DLK2, DLL3, DLST, DLX1, DLX3, DLX4, DLX5
DMAC2L, DMAP1, DMC1, DMKN, DMRT2, DMRTA2, DMRTC1, DMTF1, DNAAF6, DNAJB1, DNAJB4, DNAJB5, DNAJB6, DNAJB7, DNAJC17, DNAJC25, DNAJC28, DNAJC6, DNAJC7, DNAJC8, DNAJC9, DNAL1, DNAL4, DNALI1, DND1, DNLZ, DNMBP, DNMT1, DNMT3A, DNMT3B, DNPH1, DNTT, DNTTIP1, DNTTIP2, DOC2A, DOCK1, DOCK10, DOHH, DOK3, DOK7, DOLK, DONSON, DOP1A, DOP1B, DOT1L, DPCD, DPEP1, DPF1, DPF2, DPF3
DPH1, DPH3, DPH6, DPPA2, DPPA4, DPY19L2, DPY30, DPYSL5, DR1, DRC1, DRG1, DRG2, DRGX, DRICH1, DROSHA, DSCC1, DSEL, DSN1, DST, DTL, DTNA, DTWD1, DTX1, DTX2, DTX3, DTX3L, DUS3L, DUSP10, DUSP11, DUSP12, DUSP14, DUSP16, DUSP18, DUSP19, DUSP2, DUSP22, DUSP23, DUSP26, DUSP3, DUSP4, DUSP6, DUT, DUX4, DVL1, DVL2, DXO, DYNC1LI1, DYNC2H1, DYNC2I2, DYNLL1
DYNLL2, DYRK1A, DYRK1B, DYRK2, DYRK3, DZIP1, DZIP1L, E2F1, E2F3, E2F4, E2F5, E2F6, E2F8, E4F1, EAF1, EAPP, EARS2, EBF1, EBF2, EBF3, EBLN2, ECD, ECEL1, ECM1, ECM2, ECPAS, ECSCR, ECSIT, ECT2, ECT2L, EDARADD, EDC4, EDF1, EDRF1, EED, EEF1AKMT2, EEF1AKMT3, EEF1AKMT4, EEF1AKMT4-ECE2, EEF1D, EEF1E1, EEF2K, EEFSEC, EFCAB12, EFCAB13, EFCAB6, EFCC1, EFNB2, EFS, EFTUD2
EGLN2, EGR1, EGR2, EGR3, EHF, EHMT1, EHMT2, EID1, EID2, EID3, EIF1AD, EIF2AK1, EIF2B2, EIF3A, EIF3B, EIF3L, EIF4A3, EIF4E, EIF4EBP1, EIF4EBP2, EIF4H, EIF5A, EIF6, EIPR1, ELAC1, ELAC2, ELAVL1, ELAVL2, ELAVL4, ELF1, ELF2, ELF3, ELF4, ELF5, ELFN1, ELFN2, ELK1, ELK3, ELK4, ELL, ELL2, ELL3, ELMOD1, ELMOD2, ELOA2, ELP1, ELP2, ELP4, ELP5, ELP6
EMC6, EME1, EMG1, EMP2, EMSY, EMX2, EN1, EN2, ENOPH1, ENPP2, ENPP5, ENSA, ENTPD7, ENTPD8, ENTREP2, ENTREP3, ENY2, EOGT, EOMES, EP300, EP400, EPAS1, EPB41L2, EPB41L4A, EPB42, EPC1, EPGN, EPHA3, EPHB2, EPHX3, EPM2A, EPN1, EPN3, EPOP, ERAP1, ERBB2, ERCC1, ERCC2, ERCC3, ERCC4, ERCC5, ERCC6, ERCC6L, ERCC6L2, ERF, ERFL, ERG, ERGIC1, ERH, ERI2
ERI3, ERICH1, ERICH4, ERICH5, ERLN, ERP29, ERVFRD-1, ERVMER34-1, ESCO2, ESD, ESF1, ESPL1, ESR1, ESR2, ESRP1, ESRP2, ESRRA, ESRRB, ESRRG, ESS2, ETAA1, ETFDH, ETNK1, ETNPPL, ETS1, ETS2, ETV1, ETV3, ETV3L, ETV5, ETV7, EVA1B, EVC, EVC2, EVI5L, EVPLL, EVX1, EWSR1, EXO1, EXO5, EXOC3L2, EXOC6B, EXOSC1, EXOSC10, EXOSC2, EXOSC3, EXOSC4, EXOSC5, EXOSC8, EXOSC9
EXTL2, EYA1, EYA3, EYA4, EZH1, EZH2, EZHIP, FAAP100, FAAP20, FAAP24, FABP1, FABP4, FABP7, FADD, FAF1, FAH, FAHD1, FAM107B, FAM110A, FAM111A, FAM111B, FAM114A1, FAM117A, FAM117B, FAM120B, FAM124A, FAM124B, FAM131B, FAM133A, FAM133B, FAM135A, FAM135B, FAM13B, FAM13C, FAM161A, FAM161B, FAM168A, FAM171A1, FAM171B, FAM177A1, FAM181A, FAM186A, FAM186B, FAM193B, FAM199X, FAM200C, FAM204A, FAM20B, FAM20C, FAM210A
FAM217B, FAM219A, FAM219B, FAM222B, FAM227A, FAM228A, FAM229B, FAM234A, FAM240C, FAM241B, FAM32A, FAM3A, FAM47E, FAM50A, FAM50B, FAM53A, FAM76A, FAM76B, FAM78A, FAM81A, FAM83A, FAM83F, FAM89A, FAM90A1, FAM90A10, FAM90A11, FAM90A12, FAM90A13, FAM90A14, FAM90A15, FAM90A16, FAM90A17, FAM90A18, FAM90A19, FAM90A20, FAM90A22, FAM90A23, FAM90A24, FAM90A26, FAM90A3, FAM90A5, FAM90A7, FAM90A8, FAM90A9, FAM91A1, FAM98B, FAM98C, FAM9B, FAN1, FANCA
FANCC, FANCD2, FANCE, FANCF, FANCI, FANCM, FANK1, FARSB, FASTKD1, FASTKD3, FAXC, FBL, FBLL1, FBRS, FBRSL1, FBXL17, FBXL18, FBXL19, FBXL2, FBXL6, FBXO10, FBXO11, FBXO16, FBXO2, FBXO21, FBXO27, FBXO28, FBXO3, FBXO31, FBXO32, FBXO33, FBXO36, FBXO38, FBXO4, FBXO41, FBXO42, FBXO44, FBXO45, FBXO46, FBXO5, FBXO7, FBXO8, FBXW10, FBXW10B, FBXW11, FBXW2, FBXW7, FCF1, FCHO1, FCHSD1
FCMR, FDPS, FDXACB1, FEM1A, FEM1B, FEM1C, FEN1, FERMT2, FES, FEZF1, FEZF2, FGD3, FGF1, FGF12, FGF2, FGF7, FGFR2, FGGY, FHAD1, FHIP2B, FHL3, FICD, FIP1L1, FIRRM, FIZ1, FKBP14, FKBP4, FKBP5, FKBPL, FKRP, FLI1, FLII, FLYWCH1, FLYWCH2, FMN1, FN3KRP, FNBP4, FNDC11, FNDC3A, FNDC4, FNDC7, FOS, FOSB, FOSL1, FOSL2, FOXA1, FOXA2, FOXA3, FOXB1, FOXC1
FOXC2, FOXD4, FOXD4L1, FOXD4L3, FOXD4L4, FOXD4L5, FOXD4L6, FOXF1, FOXF2, FOXJ2, FOXJ3, FOXK1, FOXK2, FOXL2, FOXM1, FOXN2, FOXN3, FOXN4, FOXO1, FOXO3, FOXP1, FOXP2, FOXP3, FOXP4, FOXQ1, FOXR1, FOXR2, FOXS1, FPR1, FRAT2, FRK, FRMD4A, FRMD4B, FRMD7, FRMD8, FSBP, FSIP1, FSTL3, FUBP1, FUBP3, FURIN, FUS, FUT10, FUT8, FUT9, FXYD1, FXYD3, FXYD6, FYB1, FYTTD1
FZD10, FZD2, FZD3, FZD4, FZR1, GAB3, GABARAPL2, GABPA, GABPB1, GABPB2, GABRA1, GABRA2, GABRA3, GABRA5, GADD45B, GADD45GIP1, GAL3ST1, GAL3ST4, GALK2, GALM, GALNT10, GALNT12, GALNT14, GALNT17, GALNT6, GALNT7, GAPDHS, GAR1, GAREM1, GARIN1A, GARIN1B, GARNL3, GARRE1, GAS2, GASK1B, GATA1, GATA2, GATA3, GATA5, GATA6, GATAD1, GATAD2A, GATAD2B, GATD1, GBA2, GBP2, GBX2, GCAT, GCC2, GCFC2
GCH1, GCHFR, GCKR, GCLC, GCLM, GCNA, GCNT4, GDA, GDE1, GDF6, GDNF, GDPD3, GEMIN2, GEMIN6, GEMIN7, GEMIN8, GEN1, GET3, GET4, GFI1B, GFM1, GFM2, GFOD1, GFOD2, GFPT1, GFRA1, GFRAL, GFUS, GGA1, GGPS1, GGT7, GID8, GIMAP2, GIN1, GINS1, GINS2, GINS3, GINS4, GIPC1, GIPC2, GIPC3, GJA1, GJC1, GK5, GLB1L2, GLDC, GLI1, GLI2, GLI3, GLI4
GLIPR1, GLIS1, GLIS2, GLIS3, GLMN, GLO1, GLRX2, GLTPD2, GLYR1, GMEB1, GMEB2, GMFB, GMFG, GMIP, GMNN, GMPPA, GMPR2, GNAI1, GNAI2, GNAI3, GNAL, GNAS, GNL3L, GOLGA3, GOLGA4, GOLGA6A, GOLGA6B, GOLGA6C, GOLGA6D, GOLT1B, GON4L, GON7, GORAB, GOSR2, GP9, GPALPP1, GPATCH1, GPATCH11, GPATCH2L, GPATCH3, GPATCH4, GPBP1L1, GPC4, GPC5, GPCPD1, GPER1, GPKOW, GPN1, GPR107, GPR137
GPR143, GPR180, GPR183, GPR27, GPR37L1, GPR50, GPR63, GPR83, GPR87, GPRASP2, GPRASP3, GPRC5B, GPRIN3, GPS1, GPS2, GPSM1, GPX4, GRAMD2B, GRAP2, GRB14, GRHL1, GRHL2, GRHL3, GRHPR, GRIK5, GRK3, GRPEL1, GRWD1, GSC, GSDMA, GSDMB, GSDMD, GSE1, GSK3A, GSK3B, GSS, GSTCD, GSTO2, GSTT2, GSTT2B, GSTZ1, GSX1, GTF2A1, GTF2A1L, GTF2A2, GTF2B, GTF2E1, GTF2E2, GTF2F1, GTF2F2
GTF2H1, GTF2H3, GTF2I, GTF2IRD1, GTF2IRD2, GTF2IRD2B, GTF3A, GTF3C1, GTF3C2, GTF3C3, GTF3C4, GTF3C5, GTF3C6, GTPBP6, GTSF1, GUCA1B, GUCD1, GUCY1A1, GUF1, GVQW3, GXYLT2, GYG2, GYPA, GZF1, H1-0, H1-1, H1-10, H1-2, H1-5, H2AC1, H2AC12, H2AC14, H2AC15, H2AC18, H2AC20, H2AC21, H2AC25, H2AC4, H2AC6, H2AC7, H2AJ, H2AX, H2AZ1, H2BC11, H2BC12, H2BC12L, H2BC13, H2BC14, H2BC15, H2BC17
H2BC18, H2BC21, H2BC26, H2BC3, H2BC5, H2BC7, H2BC9, H3-3A, H3-4, H3-5, H3-7, H3C11, H3C15, H3Y1, H3Y2, H4C4, HACL1, HAND1, HAND2, HAPSTR1, HAS1, HASPIN, HAT1, HAUS2, HBZ, HCFC1, HCFC1R1, HCFC2, HCRTR2, HDAC1, HDAC10, HDAC2, HDAC3, HDAC4, HDAC6, HDAC9, HDDC2, HDDC3, HDGF, HDGFL1, HDGFL2, HDGFL3, HEATR3, HEATR5B, HEBP1, HECTD1, HECTD2, HECTD4, HELB, HELLS
HELQ, HEMGN, HEMK2, HEPACAM2, HERC6, HES1, HES3, HES4, HES5, HES7, HESX1, HEXIM1, HEXIM2, HEY1, HFE, HGH1, HHEX, HHIP, HIC2, HIF1A, HIF1AN, HIF3A, HIGD1A, HIKESHI, HILPDA, HINT1, HIPK1, HIPK2, HIRA, HIRIP3, HIVEP1, HIVEP2, HIVEP3, HJURP, HLA-DPB1, HLF, HLTF, HLX, HMBOX1, HMCES, HMG20A, HMG20B, HMGA1, HMGA2, HMGB1, HMGB1P1, HMGB2, HMGB3, HMGCS1, HMGN1
HMGN2, HMGN3, HMGN4, HMGN5, HMGXB4, HMX3, HNF1A, HNF1B, HNF4A, HNF4G, HNMT, HNRNPA0, HNRNPA1, HNRNPA1L2, HNRNPA1L3, HNRNPA2B1, HNRNPA3, HNRNPAB, HNRNPC, HNRNPCL1, HNRNPCL2, HNRNPCL3, HNRNPCL4, HNRNPD, HNRNPDL, HNRNPF, HNRNPH1, HNRNPH2, HNRNPH3, HNRNPK, HNRNPL, HNRNPLL, HNRNPM, HNRNPR, HNRNPU, HNRNPUL1, HNRNPUL2, HOMEZ, HORMAD1, HORMAD2, HOXA10, HOXA11, HOXA13, HOXA2, HOXA3, HOXA6, HOXA7, HOXA9, HOXB1, HOXB13
HOXB2, HOXB3, HOXB4, HOXB5, HOXB6, HOXB7, HOXB8, HOXB9, HOXC10, HOXC11, HOXC4, HOXC5, HOXC6, HOXC8, HOXC9, HOXD1, HOXD10, HOXD11, HOXD13, HOXD3, HOXD4, HOXD9, HPDL, HPGD, HPGDS, HPSE, HR, HRAS, HRCT1, HROB, HS6ST1, HS6ST3, HSBP1L1, HSCB, HSD17B6, HSF1, HSF2, HSF2BP, HSF5, HSFX2, HSFY2, HSP90AA1, HSPA12B, HSPA4, HSPB2, HSPB7, HSPB8, HSPB9, HSPH1, HTATSF1
HTR2B, HTR7, HTT, HUNK, HUS1, HUS1B, HUWE1, HYCC2, HYDIN, HYKK, HYPK, IAH1, IARS1, IBSP, IBTK, ICAM3, ICE1, ICE2, ID1, ID2, ID3, ID4, IER2, IER5, IER5L, IFFO2, IFI16, IFI35, IFI44, IFI44L, IFITM2, IFNGR2, IFRD2, IFT140, IFT70A, IFT70B, IGDCC3, IGDCC4, IGFBPL1, IGFL2, IGFLR1, IGHMBP2, IGSF11, IGSF23, IGSF3, IHO1, IKZF1, IKZF2, IKZF3, IKZF4
IKZF5, IL13RA2, IL15, IL17RA, IL17RD, IL18, IL1R1, IL1RN, IL2RG, IL33, IL36G, IL37, IL4R, ILF2, ILF3, ILK, IMP3, IMPA2, IMPACT, IMUP, INAVA, INCA1, INCENP, ING1, ING2, ING3, ING4, INIP, INKA1, INKA2, INO80, INO80B, INO80C, INO80E, INPP4A, INPP5E, INS-IGF2, INSM2, INSYN1, INTS1, INTS10, INTS11, INTS12, INTS13, INTS14, INTS15, INTS3, INTS5, INTS6, INTS8
INTS9, IP6K1, IP6K2, IP6K3, IPMK, IPO11, IPO5, IPO7, IPO8, IPO9, IQCB1, IQCE, IQGAP3, IQSEC1, IQSEC3, IQUB, IRAK1, IRF1, IRF2, IRF2BP1, IRF2BP2, IRF2BPL, IRF4, IRF6, IRF7, IRF8, IRS1, IRX1, IRX2, IRX3, IRX4, IRX6, ISG20L2, ISL1, ISM2, ISX, ISYNA1, ITCH, ITGA9, ITGB1BP1, ITGB3, ITGB3BP, ITGB6, ITPA, ITPKB, ITPR2, ITPRID1, ITPRID2, IVD, IWS1
JADE1, JADE2, JADE3, JAK2, JAM2, JAML, JARID2, JAZF1, JDP2, JHY, JKAMP, JMJD1C, JMJD6, JMY, JPH1, JPH3, JPT1, JRK, JRKL, JUN, JUNB, JUND, KALRN, KANK2, KANSL1, KANSL2, KANSL3, KAT2B, KAT5, KAT6B, KAT7, KAT8, KATNA1, KATNAL2, KATNBL1, KATNIP, KAZN, KBTBD2, KBTBD4, KCMF1, KCNAB1, KCNC1, KCND1, KCNF1, KCNG4, KCNH5, KCNJ12, KCNJ18, KCNK17, KCNK5
KCNMB3, KCNN2, KCNS1, KCNT1, KCTD1, KCTD10, KCTD11, KCTD13, KCTD14, KCTD15, KCTD9, KDM1A, KDM1B, KDM2A, KDM2B, KDM3A, KDM3B, KDM4A, KDM4B, KDM4C, KDM4D, KDM5B, KDM5C, KDM6A, KDM7A, KDM8, KEAP1, KEL, KHDC4, KHDRBS1, KHDRBS3, KHNYN, KHSRP, KIAA0040, KIAA0408, KIAA0930, KIAA1143, KIAA1191, KIAA1217, KIAA1549L, KIAA1586, KIDINS220, KIF12, KIF17, KIF18B, KIF1C, KIF20A, KIF20B, KIF23, KIF26A
KIF2A, KIF2C, KIF3A, KIF3B, KIF4A, KIF4B, KIF5A, KIF6, KIFAP3, KIFC2, KIN, KLC1, KLC2, KLC3, KLF1, KLF11, KLF12, KLF15, KLF16, KLF2, KLF3, KLF4, KLF5, KLF6, KLF7, KLF8, KLF9, KLHDC10, KLHDC2, KLHDC3, KLHDC8A, KLHDC9, KLHL11, KLHL17, KLHL18, KLHL2, KLHL23, KLHL25, KLHL32, KLHL35, KLHL38, KLHL41, KLHL7, KLHL8, KLK6, KLLN, KLRB1, KLRG2, KMT2A, KMT2B
KMT2C, KMT2D, KMT2E, KMT5A, KMT5B, KMT5C, KNL1, KPNA1, KPNA2, KPNA3, KPNA4, KPNA6, KPNB1, KPTN, KRBA1, KRBA2, KRBOX1, KRBOX4, KRBOX5, KRR1, KRT15, KRTCAP3, KY, KYNU, L1CAM, L3MBTL1, L3MBTL2, L3MBTL3, L3MBTL4, LACTB2, LAGE3, LAMTOR2, LANCL2, LAP3, LARP1, LARP7, LAS1L, LAS2, LBHD1, LBX1, LBX2, LCA5, LCA5L, LCAT, LCMT1, LCOR, LCORL, LDB1, LDB2, LDB3
LDLRAD1, LDOC1, LEF1, LEG1, LEKR1, LENG1, LENG8, LEO1, LETM2, LETMD1, LEUTX, LGALS13, LGALS14, LGALS2, LGALS3, LGALSL, LGMN, LGR5, LGR6, LGSN, LHFPL4, LHX1, LHX2, LHX5, LHX6, LHX8, LHX9, LIAS, LIG1, LIG3, LIG4, LIMD1, LIMD2, LIMK2, LIN28B, LIN37, LIN9, LINGO2, LINS1, LIPA, LITAF, LKAAEAR1, LMBRD2, LMCD1, LMNTD1, LMO2, LMO4, LMTK3, LMX1A, LMX1B
LNPK, LONP1, LONRF2, LONRF3, LOXL2, LRATD1, LRATD2, LRCH4, LRIF1, LRIG2, LRIT3, LRMDA, LRP10, LRP4, LRR1, LRRC10B, LRRC14, LRRC14B, LRRC2, LRRC20, LRRC27, LRRC28, LRRC31, LRRC32, LRRC41, LRRC42, LRRC58, LRRC61, LRRC7, LRRC75A, LRRC75B, LRRC9, LRRIQ3, LRRK2, LRRN3, LRRN4CL, LRWD1, LSG1, LSM10, LSM11, LSM2, LSM3, LSM8, LTA4H, LTB4R2, LTC4S, LTO1, LTV1, LUC7L, LUC7L2
LURAP1L, LUZP1, LUZP2, LXN, LY6K, LYAR, LYL1, LYPD1, LYPD5, LYPLA1, LYPLA2, LYRM1, LYSMD1, LYST, LYZ, LZIC, LZTR1, MAB21L1, MAB21L2, MAB21L3, MAB21L4, MACIR, MACROD1, MACROD2, MACROH2A1, MACROH2A2, MAD1L1, MAD2L1, MAD2L1BP, MAD2L2, MAEA, MAF, MAF1, MAFB, MAFF, MAFK, MAGEA10, MAGEA11, MAGEA9B, MAGEB16, MAGEB17, MAGEC1, MAGEC2, MAGED2, MAGI1, MAGIX, MAGOH, MAK, MAMDC4, MAML1
MAML2, MAMLD1, MAN1C1, MAN2B1, MAN2C1, MANBAL, MAP1S, MAP2K3, MAP2K4, MAP2K6, MAP3K10, MAP3K12, MAP3K13, MAP3K14, MAP3K2, MAP3K3, MAP3K6, MAP3K7CL, MAP3K9, MAP7D2, MAP7D3, MAPDA, MAPK1, MAPK10, MAPK13, MAPK15, MAPK1IP1L, MAPK3, MAPK4, MAPK7, MAPK8, MAPKAP1, MAPKAPK2, MAPKAPK3, MAPKAPK5, MAPKBP1, MARCKS, MARCKSL1, MARK2, MAS1L, MASP1, MAST4, MASTL, MAT1A, MAT2A, MATCAP1, MATCAP2, MATR3, MAU2, MAX
MAZ, MBD1, MBD2, MBD3, MBD3L2, MBD3L2B, MBD3L3, MBD3L4, MBD3L5, MBD5, MBD6, MBIP, MBLAC2, MBNL1, MBNL2, MBNL3, MBTD1, MBTPS2, MCC, MCF2, MCIDAS, MCM10, MCM2, MCM3, MCM3AP, MCM4, MCM5, MCM6, MCM7, MCM8, MCM9, MCMBP, MCOLN1, MCRS1, MCTP2, MDC1, MDFI, MDFIC, MDM2, MDM4, MDN1, MDP1, ME1, MEA1, MEAF6, MEAK7, MECP2, MED1, MED10, MED11
MED12, MED13, MED13L, MED14, MED15, MED18, MED21, MED22, MED23, MED25, MED26, MED27, MED28, MED29, MED30, MED31, MED4, MED6, MED8, MED9, MEF2A, MEF2B, MEF2C, MEF2D, MEGF9, MEIOSIN, MEIS1, MEIS2, MEIS3, MEN1, MEOX1, MEPCE, MESP1, METAP1, METRN, METTL1, METTL14, METTL16, METTL17, METTL18, METTL21A, METTL22, METTL3, METTL9, MEX3B, MFAP1, MFAP3, MFAP3L, MFHAS1, MFSD10
MFSD14B, MFSD6, MFSD8, MGA, MGAT4B, MGAT5B, MGMT, MGST3, MICAL1, MICAL2, MICAL3, MICB, MICOS13, MICU2, MIDEAS, MIDN, MIER1, MIER2, MIER3, MIF, MIIP, MINDY1, MINDY2, MINDY3, MIOS, MIS18A, MIXL1, MKI67, MKNK1, MKRN1, MKRN2, MKRN3, MKS1, MKX, MLF1, MLF2, MLH1, MLH3, MLIP, MLLT1, MLLT10, MLLT11, MLLT3, MLLT6, MLST8, MLX, MLXIPL, MMACHC, MMP15, MMP7
MMS19, MMS22L, MN1, MNAT1, MNDA, MNS1, MNT, MNX1, MOAP1, MOB1A, MOB1B, MOB2, MOCS2, MON2, MORC2, MORC3, MORC4, MORF4L2, MORN1, MORN2, MORN3, MOSPD1, MPG, MPHOSPH6, MPHOSPH8, MPHOSPH9, MPIG6B, MPLKIP, MPND, MPO, MPP3, MPP7, MPPE1, MRE11, MRFAP1, MRGBP, MRGPRF, MRI1, MROH1, MROH6, MROH8, MRPL2, MRPL21, MRPL43, MRPL44, MRPL46, MRPL52, MRPL58, MRTFA, MRTO4
MS4A14, MSANTD1, MSANTD2, MSANTD3, MSANTD4, MSC, MSH2, MSH4, MSH6, MSI1, MSL1, MSL2, MSL3, MSRA, MSRB1, MSX1, MT1E, MTA1, MTA2, MTA3, MTAP, MTBP, MTCL3, MTCP1, MTF1, MTF2, MTFMT, MTHFSD, MTIF3, MTMR10, MTMR3, MTMR7, MTO1, MTPAP, MTREX, MTRFR, MTRR, MUC20, MUL1, MUS81, MUTYH, MXD1, MXD3, MXI1, MYB, MYBL1, MYBL2, MYBPH, MYC, MYCBP
MYCBP2, MYCL, MYCN, MYCT1, MYEF2, MYEOV, MYF5, MYF6, MYG1, MYH14, MYL5, MYLK3, MYNN, MYO18B, MYO1A, MYO1E, MYO1G, MYO5C, MYO6, MYOCD, MYOD1, MYOG, MYOZ2, MYPN, MYPOP, MYRF, MYRIP, MYSM1, MYT1, MZF1, Mgu, N4BP1, N4BP2, N4BP2L2, N4BP3, NAA11, NAA35, NAA38, NAA40, NAALAD2, NAALADL2, NAB1, NAB2, NABP1, NABP2, NACAD, NACC1, NADK, NAE1, NAF1